Category: Pancreatic acinar cells
Organism: Homo sapiens
Source: UniProt tissue, tissue

Members (3):
1. CIMIP1, REG1A, TMIGD2